Organism: Homo sapiens

Regulation collected from pathway and interaction resources:
- PRKACA (cAMP-dependent protein kinase catalytic subunit alpha) inhibits (majority of sources) or activates [this gene product] [CA1, Cui2007, HPRD, KEGG, PhosphoPoint, PhosphoSite, SIGNOR, Wang, phosphoELM; PMID 1847804, 2847175, 12529267, 8132598, 14741364, 19144319, 18669648, 18767875, 19007248, 19651622, 20068231, 20166139]
- PRKG1 (cGMP-dependent protein kinase 1) acts on [this gene product] [HINT, HPRD, PhosphoPoint, PhosphoSite, SIGNOR, phosphoELM; PMID 10724174, 18757735, 8132598, 18669648, 19651622, 20068231]
- FYN (Tyrosine-protein kinase Fyn) activates [this gene product] [HPRD, NetPath, PhosphoNetworks, PhosphoPoint, PhosphoSite, REACH, RLIMS-P, SIGNOR, SPIKE, Sparser, Wang, iPTMnet, phosphoELM; PMID 14761954, 8633244, 18056410, 28598420, 32516742]
- AKT1 (RAC-alpha serine/threonine-protein kinase) inhibits [this gene product] [Lit-BM-17, SPIKE, iPTMnet; PMID 18250332, 24947355, 18955969]
- CALM1 (Calmodulin-1) inhibits (majority of sources) or activates [this gene product] [CA1, Cui2007, Wang; PMID 10456332, 7755592]
- CALM2 (Calmodulin-2) inhibits (majority of sources) or activates [this gene product] [CA1, Cui2007, Wang; PMID 10456332, 7755592]
- CALM3 (Calmodulin-3) inhibits (majority of sources) or activates [this gene product] [CA1, Cui2007, Wang; PMID 10456332, 7755592]
- CDK1 (Cyclin-dependent kinase 1) acts on [this gene product] [HPRD, HPRD-phos, PhosphoPoint, PhosphoSite, iPTMnet, phosphoELM; PMID 14635192, 16237118]
- ERP44 (Endoplasmic reticulum resident protein 44) inhibits [this gene product] [HPRD, SIGNOR, SPIKE; PMID 15652484, 17145710]
- ANK1 (Ankyrin-1) activates [this gene product] [CA1, Cui2007, KEGG, Wang; PMID 8384211]
- ERLIN1+ERLIN2 complex inhibits [this gene product] [SIGNOR; PMID 19240031]
- HTT (Huntingtin) activates [this gene product] [KEGG, SPIKE; PMID 16713569]
- IRAG1 (Inositol 1,4,5-triphosphate receptor associated 1) inhibits [this gene product] [HPRD, KEGG; PMID 10724174]
- ITPRIPL1 (Inositol 1,4,5-trisphosphate receptor-interacting protein-like 1) activates [this gene product] [SIGNOR; PMID 21368195]
- LYN (Tyrosine-protein kinase Lyn) activates [this gene product] [HPRD, PhosphoPoint, SPIKE, Wang; PMID 11782428]
- MAPK1 (Mitogen-activated protein kinase 1) acts on [this gene product] [iPTMnet, phosphoELM; PMID 16925983]
- PPP3R1 (Calcineurin subunit B type 1) activates [this gene product] [CA1; PMID 8521476]
- RNF170 (E3 ubiquitin-protein ligase RNF170) inhibits [this gene product] [SIGNOR; PMID 21610068]
- Signalling regulators without a cited paper, each acts on [this gene product]: ATM [SPIKE]
- Signalling regulators without a cited paper, each activates [this gene product]: ATXN2L, PSEN1 [KEGG]; PPP3CA [KEGG, Wang]
- RORA (Nuclear receptor ROR-alpha) induces transcription of [this gene product] [ExTRI, SIGNOR; PMID 19381306, 23697635]
- FOXP3 (Forkhead box protein P3) regulates transcription of [this gene product] [HTRIdb; PMID 20554955]
- MYB (Transcriptional activator Myb) induces transcription of [this gene product] [ExTRI, ReMap, TFactS, DoRothEA confidence D; PMID 17363689]
- PLSCR1 (Phospholipid scramblase 1) induces transcription of [this gene product] [PAZAR, TFactS; PMID 16091359]
- Transcription factors without a cited paper, each induces transcription of [this gene product]: KAT5+RORA [KEGG-MEDICUS]
- Transcription factors without a cited paper, each regulates transcription of [this gene product]: TFAP2A [JASPAR, ReMap, RegNetwork, TRED, DoRothEA confidence B]
- hsa-miR-204-5p targets the mRNA of [this gene product] [miRTarBase; PMID 24960059]
- hsa-miR-211 targets the mRNA of [this gene product] [miRTarBase; PMID 24960059]
- hsa-miR-34b-3p targets the mRNA of [this gene product] [miRTarBase; PMID 24960059]
- hsa-miR-34c-5p targets the mRNA of [this gene product] [miRTarBase; PMID 24960059]
- hsa-miR-448 targets the mRNA of [this gene product] [miRTarBase; PMID 24960059]
- hsa-miR-449 targets the mRNA of [this gene product] [miRTarBase; PMID 24960059]
- hsa-miR-494-3p targets the mRNA of [this gene product] [miRTarBase; PMID 24960059]
- Phosphorylation at Tyr338 by FYN [HPRD, KEA, PhosphoSite, phosphoELM; PMID 14761954]
- Phosphorylation at Tyr353 by FYN [HPRD, KEA, PhosphoNetworks, PhosphoSite, REACH, RLIMS-P, SIGNOR, Sparser, phosphoELM; PMID 14761954, 28598420, 32516742]
- Phosphorylation at Ser406 by CDK1 [HPRD, PhosphoSite]
- Phosphorylation at Ser421 by CDK1 [HPRD, KEA, PhosphoSite; PMID 14635192, 16237118]
- Phosphorylation at Ser436 by MAPK1 [KEA; PMID 16925983]
- Phosphorylation at Thr785 by CDK1 [HPRD, PhosphoSite]
- Phosphorylation at Thr800 by CDK1 [HPRD, KEA, PhosphoSite; PMID 14635192]
- Phosphorylation at Ser1583 by PRKACA [HPRD, PhosphoSite, phosphoELM]
- Phosphorylation at Ser1588 by PRKACA [KEA; PMID 14741364, 19144319]
- Phosphorylation at Ser1598 by PRKACA [HPRD, KEA, SIGNOR; PMID 12529267, 18669648, 18767875, 19007248, 20068231, 20166139]
- Phosphorylation at Ser1749 by PRKACA [HPRD, PhosphoSite, phosphoELM]; PRKG1 [HPRD, PhosphoSite, phosphoELM]
- Phosphorylation at Ser1764 by PRKACA [HPRD, KEA, SIGNOR; PMID 8132598, 12529267, 18669648, 19651622, 20068231]; PRKG1 [HPRD, KEA, SIGNOR; PMID 8132598, 18669648, 19651622, 20068231]
- Phosphorylation at Ser1765 by MAPK1 [KEA; PMID 16925983]
- Binding partners, no direction known: AHCYL1 [HINT, HPRD; PMID 12525476, 27995898]; BCL2 [BioGRID, HPRD; PMID 15613488]; BECN1 [HINT, InnateDB; PMID 19325567, 22082873]; CA8 [HINT, HPRD, Lit-BM-17; PMID 12611586, 33961781, 26186194]; CABP1 [HINT, HPRD; PMID 12032348, 14685260, 14570872]; CALML6 [KEGG, Wang]; COX5B [Cui2007, Wang]; EPB41L1 [HPRD, Lit-BM-17; PMID 12444087, 12676536]; FKBP1A [BioGRID, CA1, HPRD, Lit-BM-17; PMID 16278292, 9346894, 8521476]; GLMN [Cui2007, Wang]; HOMER2 [CA1, Cui2007, HPRD, Wang; PMID 9808459]; HOMER3 [HPRD, KEGG; PMID 9808459]; ITPR3 [BioGRID, HPRD; PMID 7559486]; PLCB1 [KEGG, Wang]; PLCD3 [KEGG, Wang]; PLCE1 [KEGG, Wang]; PLCG1 [KEGG, Wang]; PLCG2 [KEGG, Wang]; PLCZ1 [KEGG, Wang]; STARD13 [HPRD, InnateDB; PMID 14697242]; TRPC4 [HPRD, Lit-BM-17; PMID 11163362, 14505576]

Intercellular roles and location: intracellular, ion channel, receptor, transmembrane, transporter
NetPath pathways: B cell receptor (BCR); T Cell Receptor (TCR)

Target: ITPR1
Identifier: Q14643
Protein name: Inositol 1,4,5-trisphosphate-gated calcium channel ITPR1